Text mining of the figure suggests these Homo sapiens genes: TNF, TGFB1, IGF1, MSTN, IL6, LEP, CSF3, IL10, IFNG, TRIM63, FOXO1, SIRT1, MYF6, BAX

Caption: Relevance network of genes, transcription factors, small molecules, functional classes, miRNA, and biological processes that are shared between DMD and HMB (based on Pathway Studio Web Mammalian). Tumor Necrosis Factor (TNF), Transforming Growth Factor Beta 1 (TGFB1), Insulin-Like Growth Factor 1 (IGF1), Myostatin (MSTN), AKT Serine/Threonine Kinase 1 (AKT1), Leptin (LEP), Interleukin 6 (IL6), Caspase 3 (CASP3), Mitogen-Activated Protein Kinase (MAPK14), Myogenic Differentiation (MyoD), Nitric Oxide Synthase (nNOS), Nuclear Factor Kappa B Subunit (NF-κB), Lactate Dehydrogenase (LDH), Interleukin 10 (IL10), Colony Stimulating Factor 3 (CSF3), Tripartite Motif Containing 63 (TRIM63), Interferon Gamma (IFNG), Forkhead Box O1 (FOXO1), Myogenic Factor 6 (MYF6), Caspase 3 (CASP3), BCL2 Associated X, Apoptosis Regulator (BAX), PPARG Coactivator 1 Alpha (PPARGC1A), Reactive Oxygen Species (ROS), Protein Kinase C (PKC), AMP-activated Protein Kinase (AMPK)
Paper: Does β-Hydroxy-β-Methylbutyrate Have Any Potential to Support the Treatment of Duchenne Muscular Dystrophy in Humans and Animals?. Abdolvahab Ebrahimpour Gorji, et al. Biomedicines. 2023 Aug;11(8). PMC10452677, F1
Pathway figure: Relevance network of genes, transcription factors, small molecules, functional classes, miRNA, and biological processes that are shared between DMD and HMB (based on Pathway Studio Web Mammalian)
